Curated chemical-gene interactions, Comparative Toxicogenomics Database
Organism: Homo sapiens

The compound results in increased activity of protein:
- TAAR5 (PMID 23393561)

Compound: N,N-dimethylethylamine (MeSH C047305)
